Pathway: chlorophyll biosynthesis (light-independent)
Organism: Thermosynechococcus vestitus (strain NIES-2133 / IAM M-273 / BP-1)

Class: Porphyrin-containing compound metabolism

Member: Magnesium-protoporphyrin IX monomethyl ester [oxidative] cyclase 1, gene acsF1 (tlr1426), UniProt Q8DJ05, EC 1.14.13.81
  Mg-protoporphyrin IX 13-monomethyl ester + 3 NADPH + 3 O2 + 2 H(+) = 3,8-divinyl protochlorophyllide a + 3 NADP(+) + 5 H2O [RHEA:33235]
  Cofactors: Fe cation
  Evidence for the pathway: by sequence model
Member: Magnesium-protoporphyrin IX monomethyl ester [oxidative] cyclase 2, gene acsF2 (tlr1722), UniProt Q8DI68, EC 1.14.13.81
  Mg-protoporphyrin IX 13-monomethyl ester + 3 NADPH + 3 O2 + 2 H(+) = 3,8-divinyl protochlorophyllide a + 3 NADP(+) + 5 H2O [RHEA:33235]
  Cofactors: Fe cation
  Function: Catalyzes the formation of the isocyclic ring in chlorophyll biosynthesis. Mediates the cyclase reaction, which results in the formation of divinylprotochlorophyllide (Pchlide) characteristic of all chlorophylls from magnesium-protoporphyrin IX 13-monomethyl ester (MgPMME).
  Evidence for the pathway: by sequence model
Member: Light-independent protochlorophyllide reductase subunit B, gene chlB (tll2392), UniProt Q8DGC6, EC 1.3.7.7
  chlorophyllide a + oxidized 2[4Fe-4S]-[ferredoxin] + 2 ADP + 2 phosphate = protochlorophyllide a + reduced 2[4Fe-4S]-[ferredoxin] + 2 ATP + 2 H2O [RHEA:28202]
  Cofactors: [4Fe-4S] cluster
  Evidence for the pathway: by sequence model
Member: Light-independent protochlorophyllide reductase iron-sulfur ATP-binding protein, gene chlL (tll2347), UniProt Q8DGH0, EC 1.3.7.7
  chlorophyllide a + oxidized 2[4Fe-4S]-[ferredoxin] + 2 ADP + 2 phosphate = protochlorophyllide a + reduced 2[4Fe-4S]-[ferredoxin] + 2 ATP + 2 H2O [RHEA:28202]
  Cofactors: [4Fe-4S] cluster
  Function: Component of the dark-operative protochlorophyllide reductase (DPOR) that uses Mg-ATP and reduced ferredoxin to reduce ring D of protochlorophyllide (Pchlide) to form chlorophyllide a (Chlide). This reaction is light-independent. The L component serves as a unique electron donor to the NB-component of the complex, and binds Mg-ATP.
  Evidence for the pathway: by sequence model
Member: Light-independent protochlorophyllide reductase subunit N, gene chlN (tll2345), UniProt Q8DGH2, EC 1.3.7.7
  chlorophyllide a + oxidized 2[4Fe-4S]-[ferredoxin] + 2 ADP + 2 phosphate = protochlorophyllide a + reduced 2[4Fe-4S]-[ferredoxin] + 2 ATP + 2 H2O [RHEA:28202]
  Cofactors: [4Fe-4S] cluster
  Evidence for the pathway: by sequence model
